PIGV deficiency in GPI-anchor biosynthesis
KEGG network element N00753, Homo sapiens
Type: Variant

[Definition]
PI+UDP-GlcNAc -- (PIGA+PIGC+PIGH+PIGP+PIGQ+PIGY+DPM2) >> PIGL >> PIGW >> (PIGM+PIGX) >> PIGV*

[Steps]
(1) PI+UDP-GlcNAc (1-Phosphatidyl-D-myo-inositol+UDP-N-acetyl-D-glucosamine) is processed by (PIGA+PIGC+PIGH+PIGP+PIGQ+PIGY+DPM2), then PIGL, then PIGW, then (PIGM+PIGX).
(2) The mutant PIGV* fails to act on the product of (PIGM+PIGX).

[Variants]
* 55650v1  PIGV deficiency

[Metabolites]
* 1-Phosphatidyl-D-myo-inositol (C01194)
* UDP-N-acetyl-D-glucosamine (G10610)

[Genes]
* PIGA; phosphatidylinositol glycan anchor biosynthesis class A (GeneID 5277)
* PIGC; phosphatidylinositol glycan anchor biosynthesis class C (GeneID 5279)
* PIGH; phosphatidylinositol glycan anchor biosynthesis class H (GeneID 5283)
* PIGP; phosphatidylinositol glycan anchor biosynthesis class P (GeneID 51227)
* PIGQ; phosphatidylinositol glycan anchor biosynthesis class Q (GeneID 9091)
* PIGY; phosphatidylinositol glycan anchor biosynthesis class Y (GeneID 84992)
* DPM2; dolichyl-phosphate mannosyltransferase subunit 2, regulatory (GeneID 8818)
* PIGL; phosphatidylinositol glycan anchor biosynthesis class L (GeneID 9487)
* PIGW; phosphatidylinositol glycan anchor biosynthesis class W (GeneID 284098)
* PIGM; phosphatidylinositol glycan anchor biosynthesis class M (GeneID 93183)
* PIGX; phosphatidylinositol glycan anchor biosynthesis class X (GeneID 54965)
* PIGV; phosphatidylinositol glycan anchor biosynthesis class V (GeneID 55650)

[Network maps]
* GPI-anchor biosynthesis (nt06018)

[Pathways]
* Glycosylphosphatidylinositol (GPI)-anchor biosynthesis (hsa00563)

[Diseases]
* Inherited glycosylphosphatidylinositol deficiencies (H01489)
* Hyperphosphatasia with mental retardation syndrome (H01488)

[References]
* Horn D et al. Hyperphosphatasia-mental retardation syndrome due to PIGV mutations: expanded clinical spectrum. Am J Med Genet A 155A:1917-22 (2011) doi:10.1002/ajmg.a.34102
